UBD: innate immunity interactions
Curated in InnateDB. Organism: Homo sapiens.

- Phosphorylation of UBD by SRPK1 (phosphorylation reaction; SRPK1 as enzyme, UBD as enzyme target). protein kinase assay, PMID 23602568